2,3-Dihydro-2,3-dihydroxybenzoyl-CoA (cpd20932) in ModelSEED biochemistry

formula C28H36N7O18P3S, charge -4, mass 905.0; SMILES CC(C)(COP(=O)([O-])OP(=O)([O-])OC[C@H]1O[C@@H](n2cnc3c(N)ncnc32)[C@H](O)[C@@H]1OP(=O)([O-])[O-])[C@@H](O)C(=O)NCCC(=O)NCCSC(=O)C1=CC=CC2OC12; InChIKey LPLMOOBQLPTXLP-XOADNVFSSA-J

Synonyms: 2,3-epoxy-2,3-dihydrobenzoyl-CoA; 2,3-epoxy-2,3-dihydrobenzoyl-coenzyme A(4-); cyclohex-1,3-diene-5,6-dihydroxy-1-carboxyl-CoA

KEGG C19684; MetaCyc CYCLOHEX-13-DIENE-56-DIHYDROXY-1-CARBO; ChEBI 88118

Formed in:
- NADPH + O2 + H+ + Benzoyl-CoA => H2O + NADP + 2,3-Dihydro-2,3-dihydroxybenzoyl-CoA (rxn16399, EC 1.14.12.21, 1.14.13.208)
- Formate + H+ + 3,4-Didehydroadipyl-CoA semialdehyde => 2 H2O + 2,3-Dihydro-2,3-dihydroxybenzoyl-CoA (rxn16400, EC 4.1.2.44)
- Formate + H+ + 3,4-dehydroadipyl-CoA semialdehyde => 2 H2O + 2,3-Dihydro-2,3-dihydroxybenzoyl-CoA (rxn21355, EC 4.1.2.44)